Pathway: heme A biosynthesis
Organism: Pelagibacter ubique (strain HTCC1062)

Class: Porphyrin-containing compound metabolism

Sub-pathway: heme A from heme O
Step 1 of 1: Heme A synthase, gene ctaA (SAR11_1031), UniProt Q4FLV1, EC 1.17.99.9
  Fe(II)-heme o + 2 A + H2O => Fe(II)-heme a + 2 AH2 [RHEA:63388]
  Cofactors: heme b
  Location: Cell membrane; Multi-pass membrane protein
  Evidence for the pathway: by sequence model
